Curated chemical-gene interactions, Comparative Toxicogenomics Database
Organism: Macaca fascicularis

The compound results in decreased activity of protein:
- ACHE (PMID 18555982)

The compound results in decreased susceptibility to protein:
- BCHE (PMID 18674756)

Interactions in context:
- asoxime chloride inhibits the reaction [the compound results in decreased activity of ACHE protein] (PMID 18555982)
- HLo 7 inhibits the reaction [the compound results in decreased activity of ACHE protein] (PMID 18555982)
- N,N'-monomethylenebis(pyridiniumaldoxime) inhibits the reaction [the compound results in decreased activity of ACHE protein] (PMID 18555982)
- Pralidoxime Compounds inhibits the reaction [the compound results in decreased activity of ACHE protein] (PMID 18555982)

Compound: Soman (MeSH D012999)
